Compound: 3-Keto-scyllo-inosamine
KEGG compound C17576

Properties
* Formula: C6H11NO5
* Exact mass: 177.0637
* Mol weight: 177.16

Cross-references
* PubChem: 96023921
* ChEBI: 81196
